Jatrophatrione
KEGG compound C09119

[Properties]
- Formula: C20H26O3
- Exact mass: 314.1882
- Mol weight: 314.42

[Classification]
- Phytochemical compounds > Terpenoids > Diterpenoids (C20) > Mesotricyclic diterpenoids

[Cross-references]
- CAS: 58298-76-3
- PubChem: 11311
- ChEBI: 6085
- KNApSAcK: C00003445
- J-GLOBAL: J31.905H
